STP4 (SGD:S000002206)
Organism: Saccharomyces cerevisiae S288C
Type: Gene Ontology causal activity model

Annotated activities:
- STP4 has no recorded biological process [no data found: GO_REF:0000015]
- STP4 has sequence-specific DNA binding [high throughput direct assay: PMID 19111667]
- STP4 has zinc ion binding [automatically integrated combinatorial: PMID 30358795]
Other statements:
- STP4 (located in cytoplasm) [high throughput direct assay: PMID 22842922]
- STP4 (located in mitochondrion) [high throughput direct assay: PMID 14562095]
- STP4 (located in nucleus) [high throughput direct assay: PMID 14562095]